Organism: Homo sapiens

Regulation collected from pathway and interaction resources:
- NTRK2 (BDNF/NT-3 growth factors receptor) acts on [this gene product] [HPRD, PhosphoPoint; PMID 11251075, 14617818, 15304335]
- BCR (Breakpoint cluster region protein) acts on [this gene product] [PhosphoPoint, SPIKE; PMID 15494376]
- IGF1R (Insulin-like growth factor 1 receptor) acts on [this gene product] [HPRD, PhosphoPoint; PMID 11445579]
- NTRK1 (High affinity nerve growth factor receptor) acts on [this gene product] [HPRD, PhosphoPoint; PMID 11251075]
- PRKCA (Protein kinase C alpha type) acts on [this gene product] [PhosphoPoint, SPIKE; PMID 10911369]
- Binding partners, no direction known: ARHGEF12 [HINT, IntAct; PMID 29467281, 33961781, 35271311]; LHCGR [HPRD, Lit-BM-17; PMID 14507927]; LRP1 [HPRD, Lit-BM-17; PMID 10827173]; LRP2 [HINT, HPRD, Lit-BM-17, SPIKE; PMID 10827173, 11912251, 12508107, 16908842, 16713569]; MYO6 [BioGRID, HINT, HPRD, IntAct, SPIKE; PMID 12857860, 16908842, 17353931, 26971995, 35271311, 10198040, 17145710, 17187061]; RGS19 [HINT, HPRD; PMID 11251075, 23145131, 11956658, 14617818, 9770488]; SDC4 [HPRD, SPIKE; PMID 10911369]; SH3BP4 [HINT, IntAct, SPIKE; PMID 17353931, 29467281, 33961781, 17145710]; SLC2A1 [HPRD, Lit-BM-17; PMID 10198040]; TGFBR3 [Cui2007, DOMINO, HPRD, Lit-BM-17, NetPath, SPIKE, Wang; PMID 11546783]; ZNF408 [HPRD, SPIKE; PMID 15231747, 17145710]

Intercellular roles and location: intracellular
NetPath pathways: Transforming growth factor beta (TGF-beta) receptor

Target: GIPC1
Identifier: O14908
Protein name: PDZ domain-containing protein GIPC1